# Belladonna total alkaloid
KEGG drug group DG00054

Members:
* D03069  Belladonna (USP); Belladonna extract (JP18)
* D03223  Belladonna leaf (USP)
* D03224  Belladonna root (JP18)

Comment:
* ATC code: A03BA04
